D-ribose degradation in Pseudomonas fluorescens (strain ATCC BAA-477 / NRRL B-23932 / Pf-5)

Class: Carbohydrate metabolism

Sub-pathway: D-ribose 5-phosphate from beta-D-ribopyranose
Step 1 of 2: D-ribose pyranase, gene rbsD (PFL_2106), UniProt Q4KEW9, EC 5.4.99.62
  beta-D-ribopyranose = beta-D-ribofuranose [RHEA:25432]
  Location: Cytoplasm
  Function: Catalyzes the interconversion of beta-pyran and beta-furan forms of D-ribose.
  Evidence for the pathway: by sequence model
